Antibiotic biosynthesis in Actinomyces sp

Class: Antibiotic biosynthesis

Member: 2-epi-5-epi-valiolone synthase, gene cetA, UniProt A1YPR2, EC 4.2.3.152
  D-sedoheptulose 7-phosphate = 2-epi-5-epi-valiolone + phosphate [RHEA:44184] PMID:17195255
  Cofactors: NAD(+), Co(2+)
  Function: Catalyzes the cyclization of D-sedoheptulose 7-phosphate to 2-epi-5-epi-valiolone. Involved in cetoniacytone A biosynthesis.
  Evidence for the pathway: experimental (PMID:17195255)
Member: 2-epi-5-epi-valiolone epimerase, gene cetB, UniProt A1YPR3, EC 5.1.3.33
  2-epi-5-epi-valiolone = 5-epi-valiolone [RHEA:45564] PMID:19101977
  Cofactors: a divalent metal cation
  Function: Catalyzes the epimerization of 2-epi-5-epi-valiolone to 5-epi-valiolone. Involved in cetoniacytone A biosynthesis.
  Evidence for the pathway: experimental (PMID:19101977)
